Caption: Possible mechanisms of L. edodes peptides and polysaccharides in improving T2DM complications via the PI3K-Akt signaling pathway and the AGE-RAGE signaling pathway in diabetic complications
Paper: Synergistic Mechanistic Insights into Anti-T2DM Benefits of Lentinula edodes: A Peptide- and Polysaccharide-Based Network Pharmacology and Molecular Docking Study. Hui-Ke Ma, et al. Foods. 2026 Feb;15(3). PMC12896406, F3
Pathway figure: Possible mechanisms of L
